Possible Homo sapiens genes, matched automatically to the figure's text: PML, DNMT1, CDK4

Caption: CDK4-CDK6 protect DNMT1 from autophagy. The effect of CDK4-CDK6 on DNMT1 levels can be inhibited by palbociclib or the autophagy inhibitor bafilomycin A1. The model predicts that a phosphatase can also target DNMT1 for autophagy and that an autophagy receptor able to link DNMT1 to the phagophore (the autophagosome precursor) would be involved. Inhibition of CDK4-CDK6 and targeting of DNMT1 for autophagy allow changes in epigenetic marks, which facilitate the induction of the senescence program in tumor cells. The senescence program itself involves an increase in the autophagy pathway generating a potential positive feedback mechanism to reinforce senescence.
Paper: CDK4-CDK6 inhibitors induce autophagy-mediated degradation of DNMT1 and facilitate the senescence antitumor response. Véronique Bourdeau, et al. Autophagy. 2016;12(10):1965-1966. PMC5079664, F1
Pathway figure: CDK4-CDK6 protect DNMT1 from autophagy
